SynGO synapse annotation of Slc1a6
Organism: Mus musculus
Type: Gene Ontology causal activity model
Rationale: The paper characterizes the expression of EAAT4 and EAAT5 in the vestibular type I hair cells. These cells have post-synaptic calycal endings which restrict the diffusion of glutamate following endocytosis, so that uptake of glutamate by supporting cells is not plausible. Figure 5: immunogold-labelling electron microscopy leads to the finding that the hair cells, as well as the calycal membrane facing the synaptic cleft, both harbor EAAT4 and EAAT5, supporting the notion that the transporters are located at both the pre- and postsynaptic membranes. Table 1 presents the quantification of the immuogold labeling. Figure 6 is a summarizing scheme.. Experimental description: Experiments were performed on young adult (3-5 week old) Swiss mice of both sexes in accordance with French Ministry of Agriculture regulations and the European Community Council
Gene products: Slc1a6

Annotated activities:
1. activity of Slc1a6 [PMID 23049999]
   occurs in: presynaptic membrane (part of glutamatergic synapse (part of cochlea)) [PMID 23049999]